Relations of Homo sapiens ABHD16B in Comparative Toxicogenomics Database, through Pathway Commons

ABHD16B is affected by benzo[a]pyrene [PMID 27901495]; calcitriol [PMID 21592394]; cisplatin [PMID 27392435]; dicrotophos [PMID 28302478]; methylisothiazolinone [PMID 31629900]; paracetamol [PMID 22230336, 30723492]; permethrin [PMID 37047231]; sodium arsenite [PMID 34032870]; testosterone [PMID 21592394]; urethane [PMID 28818685]; valproic acid [PMID 29154799].